Adenosine Triphosphate (part 4 of 8)
Homo sapiens, Comparative Toxicogenomics Database, MeSH D000255

- 3-(2,4-dichloro-5-methoxyphenyl)-2-sulfanyl-4(3H)-quinazolinone inhibits the reaction [[1-Methyl-4-phenylpyridinium affects ATP metabolic process] which results in decreased abundance of Adenosine Triphosphate], in Neurons, Cell Line, Tumor (PMID 33472166)
- 3-(2,4-dichloro-5-methoxyphenyl)-2-sulfanyl-4(3H)-quinazolinone inhibits the reaction [[bisphenol F affects ATP metabolic process] which results in decreased abundance of Adenosine Triphosphate], in Embryonic Stem Cells, Myocytes, Cardiac (PMID 34023961)
- 3-(2,4-dichloro-5-methoxyphenyl)-2-sulfanyl-4(3H)-quinazolinone inhibits the reaction [[Isoproterenol affects ATP metabolic process] which results in decreased abundance of Adenosine Triphosphate], in Embryonic Stem Cells, Myocytes, Cardiac (PMID 34023961)
- [3,3'-iminodipropionitrile affects ATP metabolic process] which results in decreased abundance of Adenosine Triphosphate, in Hep G2 Cells (PMID 32949729)
- [3,3'-iminodipropionitrile affects ATP metabolic process] which results in decreased abundance of Adenosine Triphosphate, in Induced Pluripotent Stem Cells (PMID 32949729)
- [3,3'-iminodipropionitrile affects ATP metabolic process] which results in decreased abundance of Adenosine Triphosphate, in Neural Stem Cells (PMID 32949729)
- [3,4-dimethylmethcathinone affects ATP metabolic process] which results in decreased abundance of Adenosine Triphosphate, in Neurons, Cell Line, Tumor, Intracellular Space (PMID 32382956)
- [4-chloro-N-((4-(1,1-dimethylethyl)phenyl)methyl)-3-ethyl-1-methyl-1H-pyrazole-5-carboxamide affects ATP metabolic process] which results in decreased abundance of Adenosine Triphosphate, in Neurons, Cell Line, Transformed, Intracellular Space (PMID 33512557)
- [4-iodo-2,5-dimethoxy-beta-phenethylamine affects ATP metabolic process] which results in decreased abundance of Adenosine Triphosphate, in Neurons, Cell Line, Tumor, Intracellular Space (PMID 39956257)
- [[4-phenyl-5-(4-nitrocinnamoyl)-1,3,4-thiadiazolium-2-phenylamine co-treated with Galactose] affects ATP metabolic process] which results in decreased abundance of Adenosine Triphosphate, in Hep G2 Cells (PMID 34563518)
- [[4-phenyl-5-(4-nitrocinnamoyl)-1,3,4-thiadiazolium-2-phenylamine co-treated with Galactose] affects ATP metabolic process] which results in increased abundance of Adenosine Triphosphate, in Brain, Cell Line, Tumor (PMID 35420333)
- 4-phenyl-5-(4-nitrocinnamoyl)-1,3,4-thiadiazolium-2-phenylamine promotes the reaction [[Galactose affects ATP metabolic process] which results in increased abundance of Adenosine Triphosphate], in Brain, Cell Line, Tumor (PMID 35420333)
- [[4-Quinolones analog co-treated with Deoxyglucose] results in increased ATP metabolic process] which results in decreased abundance of Adenosine Triphosphate, in Mammary Glands, Human, Cell Line, Tumor (PMID 31022492)
- [[4-Quinolones analog co-treated with Glucose deficiency] results in increased ATP metabolic process] which results in decreased abundance of Adenosine Triphosphate, in Mammary Glands, Human, Cell Line, Tumor (PMID 31022492)
- [ABBV-744 affects ATP metabolic process] which results in decreased abundance of Adenosine Triphosphate, in Stomach, Cell Line, Tumor (PMID 37769529)
- [Acetaldehyde affects ATP metabolic process] which results in decreased abundance of Adenosine Triphosphate, in Hep G2 Cells (PMID 35158046)
- [Acetaldehyde affects ATP metabolic process] which results in decreased abundance of Adenosine Triphosphate, in Liver, Cell Line, Tumor (PMID 35158046)
- [Acetaminophen affects ATP metabolic process] which results in decreased abundance of Adenosine Triphosphate, in Hep G2 Cells (PMID 32949729)
- [Acetaminophen affects ATP metabolic process] which results in decreased abundance of Adenosine Triphosphate, in Induced Pluripotent Stem Cells (PMID 32949729)
- [Acetaminophen affects ATP metabolic process] which results in decreased abundance of Adenosine Triphosphate, in Neural Stem Cells (PMID 32949729)
- [Acetaminophen affects ATP metabolic process] which results in decreased abundance of Adenosine Triphosphate, in Hepatocytes, Cell Line, Transformed, Spheroids, Cellular (PMID 34762139)
- [Acetylcysteine affects ATP metabolic process] which results in increased abundance of Adenosine Triphosphate, in Kidney Tubules, Proximal, Cell Line, Transformed (PMID 35413622)
- Acetylcysteine inhibits the reaction [[[Cadmium Chloride results in increased abundance of Cadmium] which affects ATP metabolic process] which results in decreased abundance of Adenosine Triphosphate], in Kidney Tubules, Proximal, Cell Line, Transformed (PMID 35413622)
- [Aconitine affects ATP metabolic process] which results in decreased abundance of Adenosine Triphosphate, in Neurons, Cell Line, Tumor (PMID 33945864)
- [Acrolein affects ATP metabolic process] which results in decreased abundance of Adenosine Triphosphate, in Bronchi, Epithelial Cells, Cell Line (PMID 34958888)
- [Acrylamide affects ATP metabolic process] which results in decreased abundance of Adenosine Triphosphate, in Hep G2 Cells (PMID 32949729)
- [Acrylamide affects ATP metabolic process] which results in decreased abundance of Adenosine Triphosphate, in Induced Pluripotent Stem Cells (PMID 32949729)
- [Acrylamide affects ATP metabolic process] which results in decreased abundance of Adenosine Triphosphate, in Neural Stem Cells (PMID 32949729)
- [Aflatoxin B1 affects ATP metabolic process] which results in decreased abundance of Adenosine Triphosphate, in HEK293 Cells, Intracellular Space (PMID 34089297)
- [Aflatoxin B1 results in increased ATP metabolic process] which affects the abundance of Adenosine Triphosphate, in Liver, Cell Line, Tumor (PMID 33164849)
- Agmatine inhibits the reaction [[Palmitic Acid affects ATP metabolic process] which results in decreased abundance of Adenosine Triphosphate], in Microvessels, Endothelial Cells, Cell Line, Intracellular Space (PMID 35747990)
- [[Air Pollutants results in increased abundance of Particulate Matter] which affects ATP metabolic process] which results in decreased abundance of Adenosine Triphosphate, in Olfactory Mucosa, Cells, Cultured (PMID 32487172)
- [Allopurinol affects ATP metabolic process] which results in decreased abundance of Adenosine Triphosphate, in Liver, Cell Line, Tumor (PMID 32535746)
- [Amiodarone affects ATP metabolic process] which results in decreased abundance of Adenosine Triphosphate, in Hepatocytes, Cell Line, Transformed, Spheroids, Cellular (PMID 34762139)
- [Amiodarone affects ATP metabolic process] which results in decreased abundance of Adenosine Triphosphate, in Pluripotent Stem Cells, Myocytes, Cardiac (PMID 39971086)
- Amlodipine inhibits the reaction [[Iohexol affects ATP metabolic process] which results in decreased abundance of Adenosine Triphosphate], in Kidney Tubules, Proximal, Cell Line, Transformed (PMID 36207783)
- [Antimycin A affects ATP metabolic process] which results in decreased abundance of Adenosine Triphosphate, in Neurons, Cell Line, Transformed, Intracellular Space (PMID 33512557)
- [Antimycin A affects ATP metabolic process] which results in decreased abundance of Adenosine Triphosphate, in Hep G2 Cells, Mitochondria (PMID 34642769)
- [Antimycin A affects ATP metabolic process] which results in decreased abundance of Adenosine Triphosphate, in Hep G2 Cells, Cytoplasm (PMID 34642769)
- [Antimycin A affects ATP metabolic process] which results in increased abundance of Adenosine Triphosphate, in HeLa Cells (PMID 24732427)
- [[Antimycin A co-treated with chromium hexavalent ion] affects ATP metabolic process] which results in decreased abundance of Adenosine Triphosphate, in HeLa Cells (PMID 24732427)
- [antimycin affects ATP metabolic process] which results in decreased abundance of Adenosine Triphosphate, in Pluripotent Stem Cells, Myocytes, Cardiac (PMID 39971086)
- [[apabetalone co-treated with OSI 027] affects ATP metabolic process] which results in decreased abundance of Adenosine Triphosphate, in Muscles, Cell Line, Tumor (PMID 35472745)
- [aristolochic acid I affects ATP metabolic process] which results in increased abundance of Adenosine Triphosphate, in Hep G2 Cells, Intracellular Space (PMID 39426658)
- [arsenic disulfide affects ATP metabolic process] which results in decreased abundance of Adenosine Triphosphate, in Blood, Cell Line, Tumor (PMID 39788167)
- [arsenic disulfide results in decreased ATP metabolic process] which results in decreased abundance of Adenosine Triphosphate, in Bone Marrow, Myeloid Cells, Cell Line, Tumor (PMID 36098742)
- [Arsenic Trioxide affects ATP metabolic process] which results in decreased abundance of Adenosine Triphosphate, in Bone and Bones, Cell Line, Tumor (PMID 38160894)
- Arsenic Trioxide promotes the reaction [[Ascorbic Acid affects ATP metabolic process] which results in decreased abundance of Adenosine Triphosphate], in Bone and Bones, Cell Line, Tumor (PMID 38160894)
- [[Arsenic Trioxide results in increased susceptibility to Ascorbic Acid] which affects ATP metabolic process] which results in decreased abundance of Adenosine Triphosphate, in Bone and Bones, Cell Line, Tumor (PMID 38160894)
- [Ascorbic Acid affects ATP metabolic process] which results in decreased abundance of Adenosine Triphosphate, in Bone and Bones, Cell Line, Tumor (PMID 38160894)
- [[Ascorbic Acid co-treated with Antimycin A] affects ATP metabolic process] which results in increased abundance of Adenosine Triphosphate, in HeLa Cells (PMID 24732427)
- Ascorbic Acid inhibits the reaction [[[Antimycin A co-treated with chromium hexavalent ion] affects ATP metabolic process] which results in decreased abundance of Adenosine Triphosphate], in HeLa Cells (PMID 24732427)
- Ascorbic Acid inhibits the reaction [[chromium hexavalent ion affects ATP metabolic process] which results in decreased abundance of Adenosine Triphosphate], in HeLa Cells (PMID 24732427)
- Ascorbic Acid inhibits the reaction [[[Rotenone co-treated with chromium hexavalent ion] affects ATP metabolic process] which results in decreased abundance of Adenosine Triphosphate], in HeLa Cells (PMID 24732427)
- Ascorbic Acid inhibits the reaction [[sodium arsenite results in increased ATP metabolic process] which results in decreased abundance of Adenosine Triphosphate], in U937 Cells (PMID 28703385)
- Ascorbic Acid promotes the reaction [[Arsenic Trioxide affects ATP metabolic process] which results in decreased abundance of Adenosine Triphosphate], in Bone and Bones, Cell Line, Tumor (PMID 38160894)
- [[Ascorbic Acid results in increased susceptibility to Arsenic Trioxide] which affects ATP metabolic process] which results in decreased abundance of Adenosine Triphosphate, in Bone and Bones, Cell Line, Tumor (PMID 38160894)
- ATF5 protein affects the reaction [[[lead acetate results in increased abundance of Lead] which affects ATP metabolic process] which results in decreased abundance of Adenosine Triphosphate], in Neurons, Cell Line, Tumor (PMID 39547369)
- [Atovaquone results in increased ATP metabolic process] which results in decreased abundance of Adenosine Triphosphate, in Kidney, Epithelial Cells, Cell Line, Tumor (PMID 30004155)
- [azoxystrobin affects ATP metabolic process] which results in decreased abundance of Adenosine Triphosphate, in Hep G2 Cells, Cytoplasm (PMID 34642769)
- BAG2 protein inhibits the reaction [[Doxorubicin affects ATP metabolic process] which results in decreased abundance of Adenosine Triphosphate], in Myocytes, Cardiac, Cell Line, Transformed, Mitochondria (PMID 39442788)
- [Biological Factors affects ATP metabolic process] which results in decreased abundance of Adenosine Triphosphate, in Lymphocytes (PMID 29719092)
- [Biological Factors affects ATP metabolic process] which results in decreased abundance of Adenosine Triphosphate, in Monocytes (PMID 29719092)
- [Biological Factors affects ATP metabolic process] which results in decreased abundance of Adenosine Triphosphate, in Hep G2 Cells (PMID 32739440)
- [bisphenol A affects ATP metabolic process] which results in decreased abundance of Adenosine Triphosphate, in Hep G2 Cells (PMID 32949729)
- [bisphenol A affects ATP metabolic process] which results in decreased abundance of Adenosine Triphosphate, in Induced Pluripotent Stem Cells (PMID 32949729)
- [bisphenol A affects ATP metabolic process] which results in decreased abundance of Adenosine Triphosphate, in Neural Stem Cells (PMID 32949729)
- [bisphenol A affects ATP metabolic process] which results in decreased abundance of Adenosine Triphosphate, in Induced Pluripotent Stem Cells, Hepatocytes (PMID 33312107)
- [bisphenol A affects ATP metabolic process] which results in increased abundance of Adenosine Triphosphate, in Prostate, Fibroblasts, Cell Line (PMID 34474090)
- [bisphenol A affects ATP metabolic process] which results in increased abundance of Adenosine Triphosphate, in Ovary, Cell Line, Tumor, Intracellular Space (PMID 37080528)
- [bisphenol F affects ATP metabolic process] which results in decreased abundance of Adenosine Triphosphate, in Embryonic Stem Cells, Myocytes, Cardiac (PMID 34023961)
- [bisphenol F affects ATP metabolic process] which results in decreased abundance of Adenosine Triphosphate, in Induced Pluripotent Stem Cells, Hepatocytes (PMID 33312107)
- [bisphenol F affects ATP metabolic process] which results in decreased abundance of Adenosine Triphosphate, in Granulosa Cells, Cells, Cultured, Mitochondria (PMID 39929295)
- [bis(tri-n-butyltin)oxide affects ATP metabolic process] which results in decreased abundance of Adenosine Triphosphate, in Hep G2 Cells (PMID 32949729)
- [bis(tri-n-butyltin)oxide affects ATP metabolic process] which results in decreased abundance of Adenosine Triphosphate, in Induced Pluripotent Stem Cells (PMID 32949729)
- [bis(tri-n-butyltin)oxide affects ATP metabolic process] which results in decreased abundance of Adenosine Triphosphate, in Neural Stem Cells (PMID 32949729)
- [Bosentan affects ATP metabolic process] which results in decreased abundance of Adenosine Triphosphate, in Hepatocytes, Cell Line, Transformed, Spheroids, Cellular (PMID 34762139)
- [brequinar affects ATP metabolic process] which affects the abundance of Adenosine Triphosphate, in Hep G2 Cells (PMID 33460737)
- [brequinar affects ATP metabolic process] which results in decreased abundance of Adenosine Triphosphate, in Liver, Cell Line (PMID 33460737)
- [bromopyruvate results in increased ATP metabolic process] which results in decreased abundance of Adenosine Triphosphate, in Neuroglia, Cell Line, Tumor (PMID 32109525)
- bruceine D affects the reaction [[Oxygen deficiency affects ATP metabolic process] which affects the abundance of Adenosine Triphosphate], in Hepatocytes, Cell Line, Tumor (PMID 34900531)
- bruceine D affects the reaction [[Oxygen deficiency affects ATP metabolic process] which affects the abundance of Adenosine Triphosphate], in Hep G2 Cells (PMID 34900531)
- [Butyric Acid affects ATP metabolic process] which results in decreased abundance of Adenosine Triphosphate, in HCT116 Cells (PMID 39241941)
- [Cadmium affects ATP metabolic process] which results in decreased abundance of Adenosine Triphosphate, in Granulosa Cells, Cell Line, Tumor (PMID 38290317)
- [[Cadmium Chloride results in increased abundance of Cadmium] co-treated with [Mercuric Chloride results in increased abundance of Mercury]] promotes the reaction [[[sodium arsenite results in increased abundance of Arsenic] which affects ATP metabolic process] which results in decreased abundance of Adenosine Triphosphate], in Hep G2 Cells, Intracellular Space (PMID 33497711)
- [[Cadmium Chloride results in increased abundance of Cadmium] which affects ATP metabolic process] which results in decreased abundance of Adenosine Triphosphate, in Hep G2 Cells, Intracellular Space (PMID 33497711)
- [[Cadmium Chloride results in increased abundance of Cadmium] which affects ATP metabolic process] which results in decreased abundance of Adenosine Triphosphate, in Kidney Tubules, Proximal, Cell Line, Transformed (PMID 35413622)
- Calcifediol inhibits the reaction [[TNF protein affects ATP metabolic process] which results in decreased abundance of Adenosine Triphosphate], in A549 Cells (PMID 34255241)
- CAMK2G protein inhibits the reaction [cilnidipine inhibits the reaction [[Iohexol affects ATP metabolic process] which results in decreased abundance of Adenosine Triphosphate]], in Kidney Tubules, Proximal, Cell Line, Transformed (PMID 36207783)
- CAMK2G protein promotes the reaction [[Iohexol affects ATP metabolic process] which results in decreased abundance of Adenosine Triphosphate], in Kidney Tubules, Proximal, Cell Line, Transformed (PMID 36207783)
- [Cannabidiol affects ATP metabolic process] which results in decreased abundance of Adenosine Triphosphate, in Stomach, Cell Line, Tumor (PMID 31699976)
- [Cannabidiol affects ATP metabolic process] which results in decreased abundance of Adenosine Triphosphate, in Ovary, Cell Line, Tumor, Mitochondria (PMID 36810933)
- [Capsaicin affects ATP metabolic process] which results in decreased abundance of Adenosine Triphosphate, in Hep G2 Cells, Cytoplasm (PMID 34642769)
- [Captan affects ATP metabolic process] which results in decreased abundance of Adenosine Triphosphate, in Induced Pluripotent Stem Cells (PMID 32949729)
- [Captan affects ATP metabolic process] which results in decreased abundance of Adenosine Triphosphate, in Neural Stem Cells (PMID 32949729)
- [Carbaryl affects ATP metabolic process] which results in decreased abundance of Adenosine Triphosphate, in Induced Pluripotent Stem Cells (PMID 32949729)
- [Carbaryl affects ATP metabolic process] which results in decreased abundance of Adenosine Triphosphate, in Neural Stem Cells (PMID 32949729)
- Carbidopa inhibits the reaction [[Carbon Tetrachloride affects ATP metabolic process] which results in decreased abundance of Adenosine Triphosphate], in Liver, Cell Line, Intracellular Space (PMID 35202708)
- Carbidopa promotes the reaction [sarpogrelate inhibits the reaction [[Carbon Tetrachloride affects ATP metabolic process] which results in decreased abundance of Adenosine Triphosphate]], in Liver, Cell Line, Intracellular Space (PMID 35202708)
- [Carbon Tetrachloride affects ATP metabolic process] which results in decreased abundance of Adenosine Triphosphate, in Liver, Cell Line, Intracellular Space (PMID 35202708)
- [CB-839 results in increased ATP metabolic process] which results in decreased abundance of Adenosine Triphosphate, in Mammary Glands, Human, Cell Line, Tumor (PMID 31040181)
- [Chlorpromazine affects ATP metabolic process] which results in decreased abundance of Adenosine Triphosphate, in Hepatocytes, Cell Line, Transformed, Spheroids, Cellular (PMID 34762139)
- [Chlorpyrifos affects ATP metabolic process] which results in decreased abundance of Adenosine Triphosphate, in Induced Pluripotent Stem Cells (PMID 32949729)
- [Chlorpyrifos affects ATP metabolic process] which results in decreased abundance of Adenosine Triphosphate, in Neural Stem Cells (PMID 32949729)
- [Chlorpyrifos affects ATP metabolic process] which results in decreased abundance of Adenosine Triphosphate, in MCF-7 Cells, Intracellular Space (PMID 35457321)
- [chromium hexavalent ion affects ATP metabolic process] which results in decreased abundance of Adenosine Triphosphate, in HeLa Cells (PMID 24732427)
- cilnidipine inhibits the reaction [[Iohexol affects ATP metabolic process] which results in decreased abundance of Adenosine Triphosphate], in Kidney Tubules, Proximal, Cell Line, Transformed (PMID 36207783)
- [Cisplatin affects ATP metabolic process] which results in decreased abundance of Adenosine Triphosphate, in Hepatocytes, Cell Line, Transformed, Spheroids, Cellular (PMID 34762139)
- [Cisplatin affects ATP metabolic process] which results in decreased abundance of Adenosine Triphosphate, in Chondrocytes, Cell Line, Transformed, Mitochondria (PMID 37497868)
- [Citrulline affects ATP metabolic process] which results in increased abundance of Adenosine Triphosphate, in A549 Cells (PMID 38770826)
- [Citrulline affects ATP metabolic process] which results in increased abundance of Adenosine Triphosphate, in Lung, Cell Line, Tumor (PMID 38770826)
- [Colchicine affects ATP metabolic process] which results in decreased abundance of Adenosine Triphosphate, in Hep G2 Cells (PMID 32949729)
- [Colchicine affects ATP metabolic process] which results in decreased abundance of Adenosine Triphosphate, in Induced Pluripotent Stem Cells (PMID 32949729)
- [Colchicine affects ATP metabolic process] which results in decreased abundance of Adenosine Triphosphate, in Neural Stem Cells (PMID 32949729)
- CPT1A protein inhibits the reaction [[cryptotanshinone affects ATP metabolic process] which results in decreased abundance of Adenosine Triphosphate], in Hepatic Stellate Cells, Cell Line (PMID 38936533)
- [cryptotanshinone affects ATP metabolic process] which results in decreased abundance of Adenosine Triphosphate, in Hepatic Stellate Cells, Cell Line (PMID 38936533)
- [cyazofamid affects ATP metabolic process] which results in decreased abundance of Adenosine Triphosphate, in Hep G2 Cells, Cytoplasm (PMID 34642769)
- [Cyclosporine affects ATP metabolic process] which results in decreased abundance of Adenosine Triphosphate, in Hepatocytes, Cell Line, Transformed, Spheroids, Cellular (PMID 34762139)
- [Cyclosporine affects ATP metabolic process] which results in increased abundance of Adenosine Triphosphate, in Embryonic Stem Cells, Myocytes, Cardiac (PMID 34023961)
- Cyclosporine inhibits the reaction [[bisphenol F affects ATP metabolic process] which results in decreased abundance of Adenosine Triphosphate], in Embryonic Stem Cells, Myocytes, Cardiac (PMID 34023961)
- Cyclosporine inhibits the reaction [[sodium arsenite results in increased ATP metabolic process] which results in decreased abundance of Adenosine Triphosphate], in U937 Cells (PMID 28703385)
- CYP1A1 protein promotes the reaction [[Luteolin results in decreased ATP metabolic process] which results in decreased abundance of Adenosine Triphosphate], in Spleen, Cell Line (PMID 33727136)
- CYP1A2 protein promotes the reaction [[Luteolin results in decreased ATP metabolic process] which results in decreased abundance of Adenosine Triphosphate], in Spleen, Cell Line (PMID 33727136)
- CYP2D6 protein inhibits the reaction [[[perhexiline maleate results in increased abundance of Perhexiline] which affects ATP metabolic process] which results in decreased abundance of Adenosine Triphosphate], in Hep G2 Cells (PMID 36083301)
- [[CYP3A5 protein polymorphism affects the metabolism of Sorafenib] which affects ATP metabolic process] which affects the chemical synthesis of Adenosine Triphosphate, in Hep G2 Cells (PMID 35099304)
- [DDT affects ATP metabolic process] which results in decreased abundance of Adenosine Triphosphate, in Induced Pluripotent Stem Cells (PMID 32949729)
- [DDT affects ATP metabolic process] which results in decreased abundance of Adenosine Triphosphate, in Neural Stem Cells (PMID 32949729)
- [decamethrin affects ATP metabolic process] which results in decreased abundance of Adenosine Triphosphate, in Induced Pluripotent Stem Cells (PMID 32949729)
- [decamethrin affects ATP metabolic process] which results in decreased abundance of Adenosine Triphosphate, in Neural Stem Cells (PMID 32949729)
- [decanoic acid affects ATP metabolic process] which results in decreased abundance of Adenosine Triphosphate, in Stomach, Cell Line, Tumor (PMID 36042573)
- [deguelin affects ATP metabolic process] which results in decreased abundance of Adenosine Triphosphate, in Neurons, Cell Line, Transformed, Intracellular Space (PMID 33512557)
- [deguelin affects ATP metabolic process] which results in decreased abundance of Adenosine Triphosphate, in Hep G2 Cells, Cytoplasm (PMID 34642769)
- [Diclofenac affects ATP metabolic process] which results in decreased abundance of Adenosine Triphosphate, in Hepatocytes, Cell Line, Transformed, Spheroids, Cellular (PMID 34762139)
- [Dieldrin affects ATP metabolic process] which results in decreased abundance of Adenosine Triphosphate, in Induced Pluripotent Stem Cells (PMID 32949729)
- [Dieldrin affects ATP metabolic process] which results in decreased abundance of Adenosine Triphosphate, in Neural Stem Cells (PMID 32949729)
- [Diethylhexyl Phthalate affects ATP metabolic process] which results in decreased abundance of Adenosine Triphosphate, in Induced Pluripotent Stem Cells (PMID 32949729)
- [Diethylhexyl Phthalate affects ATP metabolic process] which results in decreased abundance of Adenosine Triphosphate, in Neural Stem Cells (PMID 32949729)
- [Diethylhexyl Phthalate affects ATP metabolic process] which results in decreased abundance of Adenosine Triphosphate, in Hep G2 Cells, Intracellular Space (PMID 34822940)
- [Diethylstilbestrol affects ATP metabolic process] which results in decreased abundance of Adenosine Triphosphate, in Hep G2 Cells (PMID 32949729)
- [Diethylstilbestrol affects ATP metabolic process] which results in decreased abundance of Adenosine Triphosphate, in Induced Pluripotent Stem Cells (PMID 32949729)
- [Diethylstilbestrol affects ATP metabolic process] which results in decreased abundance of Adenosine Triphosphate, in Neural Stem Cells (PMID 32949729)
- [di-n-octyl phthalate affects ATP metabolic process] which results in decreased abundance of Adenosine Triphosphate, in Hep G2 Cells, Intracellular Space (PMID 34822940)
- diphenyleneiodonium inhibits the reaction [[Patulin results in increased ATP metabolic process] which results in increased abundance of Adenosine Triphosphate], in HEK293 Cells (PMID 33577942)
- [Disulfiram affects ATP metabolic process] which results in decreased abundance of Adenosine Triphosphate, in Induced Pluripotent Stem Cells (PMID 32949729)
- [Disulfiram affects ATP metabolic process] which results in decreased abundance of Adenosine Triphosphate, in Neural Stem Cells (PMID 32949729)
- dorsomorphin inhibits the reaction [Agmatine inhibits the reaction [[Palmitic Acid affects ATP metabolic process] which results in decreased abundance of Adenosine Triphosphate]], in Microvessels, Endothelial Cells, Cell Line, Intracellular Space (PMID 35747990)
- [Doxorubicin affects ATP metabolic process] which results in decreased abundance of Adenosine Triphosphate, in Myocytes, Cardiac, Cell Line, Transformed, Mitochondria (PMID 39442788)
- [Estradiol affects ATP metabolic process] which results in increased abundance of Adenosine Triphosphate, in Embryonic Stem Cells, Myocytes, Cardiac (PMID 34023961)
- [Estradiol affects ATP metabolic process] which results in increased abundance of Adenosine Triphosphate, in Ovary, Cell Line, Tumor, Intracellular Space (PMID 37080528)
- [Ethanol affects ATP metabolic process] which results in decreased abundance of Adenosine Triphosphate, in Hep G2 Cells (PMID 35158046)
